Signaling pathways for CSF-1 and FAK
Small molecule immunomodulation: the tumor microenvironment and overcoming immune escape. Arsen Osipov, et al. J Immunother Cancer. 2019;7:224. PMC6704558, F2

Signaling pathways for CSF-1 and FAK. CSF-1R predominantly modulates differentiation, proliferation and survival via PI3K or the RAF/MEK/ERK pathway. For the regulation of cell adhesion and migration, the binding of CSF-1 to CSF-1R leads to phosphorylation of FAK, which in turn activates numerous signaling pathways that lead to actin polymerization/cytoskeleton remodeling, adhesion dynamics and migration (via ERK, N-WASP/CDC42, VCAM and Selectin). However, like CSF-1/CSF-1R, FAK is also involved in cell survival via the PI3/AKT pathway. Interaction of ECM protein (e.g. fibronectin) with integrins can also activate FAK, which leads to ligand-independent phosphorylation of CSF-1R, and thus cell migration (inset on left lower portion of Fig. )

Possible Homo sapiens genes, matched automatically to the figure's text: SRC, CDC42, MDM2
